Target: SPINK7
Organism: Homo sapiens
Identifier: P58062
Protein name: Serine protease inhibitor Kazal-type 7

Regulation collected from pathway and interaction resources:
1. Binding partners, no direction known: EPB42 [HINT, HPRD, Lit-BM-17, SPIKE; PMID 12646258, 12970870, 17145710]; MRPS12 [HINT, HPRD, Lit-BM-17, SPIKE; PMID 12646258, 12970870, 17145710]; MT1G [HINT, HPRD, Lit-BM-17, SPIKE; PMID 12646258, 12970870, 17145710]; MT1H [HINT, HPRD, Lit-BM-17, SPIKE; PMID 12646258, 12970870, 17145710]; MT2A [HINT, HPRD, IntAct, Lit-BM-17, SPIKE; PMID 12646258, 12970870, 17145710]; Q8IZW4 [HINT, Lit-BM-17; PMID 12646258, 12970870]; RABL6 [HINT, HPRD, Lit-BM-17, SPIKE; PMID 12646258, 12970870, 17145710]

Intercellular roles and location: ecm, extracellular, secreted, secreted peptidase inhibitor